Reaction: alpha-maltohexaose = Amylose
Not balanced or not checked.
Compounds:
- alpha-maltohexaose (MNXM1093344; chebi:61953), C36H62O31, charge 0, SMILES OC[C@H]1O[C@H](O[C@H]2[C@H](O)[C@@H](O)[C@@H](O[C@H]3[C@H](O)[C@@H](O)[C@@H](O[C@H]4[C@H](O)[C@@H](O)[C@@H](O[C@H]5[C@H](O)[C@@H](O)[C@@H](O[C@H]6[C@H](O)[C@@H](O)[C@@H](O)O[C@@H]6CO)O[C@@H]5CO)O[C@@H]4CO)O[C@@H]3CO)O[C@@H]2CO)[C@H](O)[C@@H](O)[C@@H]1O
- Amylose (MNXM727744; seedM:cpd11735), C6H10O5*2, charge 0, SMILES [*]O[C@H]1O[C@H](CO)[C@@H]([*])[C@H](O)[C@H]1O

The same reaction in each source database:
- ModelSEED: Amylose = Maltohexaose

Names: alpha-amylase (periplasm); AAMYLpp; alpha-amylase

Source identifiers: ModelSEED rxn08024
MetaNetX MNXR135722
